Organism: Saccharomyces cerevisiae S288C

Components:
- CDC24 (Cell division control protein 24, UniProt P11433)
- STE4 (Guanine nucleotide-binding protein subunit beta, UniProt P18851)
- STE18 (Guanine nucleotide-binding protein subunit gamma, UniProt P18852)
- FAR1 (Cyclin-dependent kinase inhibitor FAR1, UniProt P21268)

Evidence: physical interaction evidence used in manual assertion (ECO:0000353); intact:EBI-6964064

Complex: CDC24-FAR1-Gbetagamma complex
Complex Portal accession: CPX-977
Also called: CDC24-FAR1-BG complex

Required for oriented growth of haploid cells in response to a pheromone gradient created by a mating partner of the opposite mating type. Forms at the cell cortex during mating, when a Far1-Cdc24 complex translocates from the nucleus. Recruits Cdc42 (P19073) and Bem1 (P29366) away from the bud site, thus providing the switch from bud growth to polarized growth, enabling the cell to project a shmoo towards the source of a pheromone gradient, and thus grow towards the mating partner. Binding to Gbetagamma may trigger a conformational change in Far1 that is required for its ability to activate Cdc24.

Gene Ontology: regulation of pheromone-dependent signal transduction involved in conjugation with cellular fusion (GO:0010969); cell cortex (GO:0005938); Cdc24p-Far1p-Gbetagamma complex (GO:0120171)